EC 2.7.7.100: SAMP-activating enzyme

Other names: SAMP-activating enzyme E1
Class: Transferases (EC 2.-.-.-) > Transferring phosphorus-containing groups (EC 2.7.-.-) > Nucleotidyltransferases (EC 2.7.7.-)
Reaction catalysed:
- [small archaeal modifier protein]-C-terminal Gly-Gly + ATP + H(+) = [small archaeal modifier protein]-C-terminal Gly-Gly-AMP + diphosphate
Rhea reactions: [small archaeal modifier protein]-C-terminal Gly-Gly + ATP + H(+) = [small archaeal modifier protein]-C-terminal Gly-Gly-AMP + diphosphate (RHEA:56100)
Comments:
- The enzyme catalyzes the activation of SAMPs (Small Archaeal Modifier Proteins), which are ubiquitin-like proteins found only in the Archaea, by catalyzing the ATP-dependent formation of a SAMP adenylate in which the C-terminal glycine of SAMP is bound to AMP via an acyl-phosphate linkage.
- The product of this activity can accept a sulfur atom to form a thiocarboxylate moiety that acts as a sulfur carrier involved in thiolation of tRNA and other metabolites such as molybdopterin.
- Alternatively, the enzyme can also catalyze the transfer of SAMP from its activated form to an internal cysteine residue, leading to a process termed SAMPylation (see EC 6.2.1.55).
